Methylated-MtqC-Proteins (cpd27513) in ModelSEED biochemistry

formula C55H83R2CoN14O9, charge 0; SMILES *[NH2+][C@@H](Cc1c[nH]c[n+]1[Co-3]123([CH3])<-[N]4=C5C(C)=C6[N]1[C@H]([C@H](CC(N)=O)[C@@]6(C)CCC(=O)NC[C@@H](C)O)[C@]1(C)[N+]2=C(C(C)=C2[N]->3=C(C=C4C(C)(C)[C@@H]5CCC(N)=O)[C@@H](CCC(N)=O)[C@]2(C)CC(N)=O)[C@@H](CCC(N)=O)[C@]1(C)CC(N)=O)C(*)=O

Synonyms: a [methyl-(Co(III) tetramethylammonium-specific corrinoid protein]; a methylated [tetramethylammonium-specific corrinoid protein]

MetaCyc Methylated-MtqC-Proteins

Formed in:
- H+ + artilacer + MtqC-Proteins <=> (CH3)3N + Methylated-MtqC-Proteins (rxn24641, EC 2.1.1.252)
Consumed in:
- CoM + Methylated-MtqC-Proteins <=> H+ + Methyl CoM + MtqC-Proteins (rxn24642, EC 2.1.1.253)
- CoM + Methylated-MtqC-Proteins <=> H+ + MtqC-Proteins (rxn45638, EC 2.1.1.253)